Reaction: 5-S-glutathionyl-dopamine = glutathione + dopamine quinone
Mass and charge balanced.
Compounds:
- 5-S-glutathionyl-dopamine (MNXM164351; biggM:CE5025), C18H26N4O8S, charge 0, SMILES NCCC1=CC(SC[C@H](NC(=O)CC[C@H](N)C(=O)O)C(=O)NCC(=O)O)=C(O)C(O)=C1
- glutathione (MNXM490899; chebi:57925), C10H16N3O6S, charge -1, SMILES [NH3+][C@@H](CCC(=O)N[C@@H](CS)C(=O)NCC(=O)[O-])C(=O)[O-]
- dopamine quinone (MNXM5727; chebi:167191), C8H10NO2, charge 1, SMILES [NH3+]CCC1=CC(=O)C(=O)C=C1

The same reaction in each source database:
- BiGG: 5-S-glutathionyl-dopamine = Reduced glutathione + Dopamine o-quinone
- BiGG: 5-S-glutathionyl-dopamine = Dopamine o-quinone + Reduced glutathione
- VMH: Reduced glutathione + dopamine o-quinone => 5-S-glutathionyl-dopamine

Names: Glutathione Transferase; RE2296

Source identifiers: BiGG RE2296C, BiGG RE2296X, VMH RE2296C, VMH RE2296X
MetaNetX MNXR103648
